Regulon: T-box(Leu) regulon
Species: Lactobacillus salivarius subsp. salivarius UCC118
Database: RegPrecise 3
Biological process: Amino acid metabolism
Effector: Leu-tRNA
Regulator family: RF00230
Regulog: T-box(Leu) - Lactobacillaceae
Regulator type: RNA regulatory element
Size: 1 genes in 1 operons
Method: comparative genomics reconstruction; positions are relative to the first gene's start codon

Regulated operons:
- leuS. Element: TATGAACGTAGATAA... at -279 (score 123.8). Genes: leuS (LSL_0442): Leucyl-tRNA synthetase (EC 6.1.1.4).
